A drug

Properties:
* Formula: C17H18Cl2N2O5S
* Exact mass: 432.0313
* Mol weight: 433.31

Efficacy:
* Antibacterial, Cell wall biosynthesis inhibitor

Targets:
* penicillin binding protein

Pathways of the targets:
* Peptidoglycan biosynthesis (ko00550)

Interactions:
* Drug interaction

Class:
* Antibacterial
* DG01710  beta-Lactam antibiotic
* DG01713  Penicillin skeleton group
* DG01480  Penicillin
* DG01778  beta-Lactamase sensitive penicillin

The drug described above: Clometocillin (INN)
KEGG drug D07236

Classification:
* Anatomical Therapeutic Chemical (ATC) classification > J ANTIINFECTIVES FOR SYSTEMIC USE > J01 ANTIBACTERIALS FOR SYSTEMIC USE > J01C BETA-LACTAM ANTIBACTERIALS, PENICILLINS > J01CE Beta-lactamase sensitive penicillins > J01CE07 Clometocillin
* Drug groups > Antibacterial > DG01710  beta-Lactam antibiotic > DG01713  Penicillin skeleton group > DG01480  Penicillin > DG00539  Clometocillin
* Drug groups > Antibacterial > DG01778  beta-Lactamase sensitive penicillin > DG00539  Clometocillin
* Antimicrobials > Antibacterials > Cell wall biosynthesis inhibitor, beta-lactam > beta-Lactamase sensitive penicillin

Comment:
* ATC code: J01CE07
* Chemical structure group: DG00539

Cross-references:
* CAS: 1926-49-4
* PubChem: 51091574
* ChEBI: 131732
* LigandBox: D07236
* NIKKAJI: J7.818B
